N-(oxo-5,6-dihydrophenanthridin-2-yl)-N,N-dimethylacetamide hydrochloride
Cricetulus griseus, Comparative Toxicogenomics Database, MeSH C434926

Effects on cell and tissue processes:
- [N-(oxo-5,6-dihydrophenanthridin-2-yl)-N,N-dimethylacetamide hydrochloride results in increased cellular response to ionizing radiation] which results in increased cell death, in CHO Cells (PMID 29970481)
- N-(oxo-5,6-dihydrophenanthridin-2-yl)-N,N-dimethylacetamide hydrochloride inhibits the reaction [[8-dibenzothiophen-4-yl-2-morpholin-4-yl-chromen-4-one results in increased cellular response to ionizing radiation] which results in increased programmed DNA elimination by chromosome breakage], in CHO Cells (PMID 29970481)
- N-(oxo-5,6-dihydrophenanthridin-2-yl)-N,N-dimethylacetamide hydrochloride results in increased cellular response to ionizing radiation, in CHO Cells (PMID 29970481)
- N-(oxo-5,6-dihydrophenanthridin-2-yl)-N,N-dimethylacetamide hydrochloride inhibits the reaction [Hydrogen Peroxide results in increased protein poly-ADP-ribosylation], in CHO Cells (PMID 29970481)
